Pathway figure: Regulatory functions of Mediator complex in biotic and abiotic stress responses
Paper: Signal Integration by Cyclin-Dependent Kinase 8 (CDK8) Module and Other Mediator Subunits in Biotic and Abiotic Stress Responses. Leelyn Chong, et al. Int J Mol Sci. 2021 Jan;22(1):354. PMC7795602, F1
Possible Homo sapiens genes, matched automatically to the figure's text: MED12, MED13, CDK8

Caption: The regulatory functions of Mediator complex in biotic and abiotic stress responses. Biotic and abiotic stresses trigger the plant hormones of ethylene (ET), jasmonic acid (JA), salicylic acid (SA) and abscisic acid (ABA) to activate signaling transduction pathway. A number of transcription factors (TFs) transmit these messages to the transcriptional machinery in the nucleus. Mediator complex functions as a bridge between TFs and RNA polymerase II to precisely regulate the transcription of stress responsive genes.
